Pathway: peptidoglycan biosynthesis
Organism: Roseiflexus castenholzii (strain DSM 13941 / HLO8)

Class: Cell wall biogenesis

Member: UDP-N-acetylmuramate--L-alanine ligase, gene murC (Rcas_1093), UniProt A7NI92, EC 6.3.2.8
  UDP-N-acetyl-alpha-D-muramate + L-alanine + ATP = UDP-N-acetyl-alpha-D-muramoyl-L-alanine + ADP + phosphate + H(+) [RHEA:23372]
  Location: Cytoplasm
  Evidence for the pathway: by sequence model
Member: UDP-N-acetylmuramoylalanine--D-glutamate ligase, gene murD (Rcas_1098), UniProt A7NI97, EC 6.3.2.9
  UDP-N-acetyl-alpha-D-muramoyl-L-alanine + D-glutamate + ATP = UDP-N-acetyl-alpha-D-muramoyl-L-alanyl-D-glutamate + ADP + phosphate + H(+) [RHEA:16429]
  Location: Cytoplasm
  Function: Cell wall formation. Catalyzes the addition of glutamate to the nucleotide precursor UDP-N-acetylmuramoyl-L-alanine (UMA).
  Evidence for the pathway: by sequence model
